Pathway figure: Metabolic pathway of artemisinin biosynthesis
Paper: A new synthetic biology approach allows transfer of an entire metabolic pathway from a medicinal plant to a biomass crop. Paulina Fuentes, et al. eLife. 2016;5:e13664. PMC4907697, F1

Caption: The canonical pathway of artemisinin synthesis starts with the conversion of IPP/DMAPP (C5 isoprenoids produced by the MVA pathway in the cytosol or the MEP pathway in the chloroplast) into farnesyl pyrophosphate (FPP), catalyzed by farnesyl pyrophosphate synthase (FPS). Amorpha-4,11-diene synthase (ADS) converts FPP into amorpha-4,11-diene in the first committed step of the pathway. Amorpha-4,11-diene is then successively oxidized to artemisinic alcohol, artemisinic aldehyde and artemisinic acid by the cytochrome P450 monooxygenase CYP71AV1 (CYP) and its redox partner, the cytochrome P450 reductase (CPR). In A. annua, artemisinic aldehyde is converted to dihydroartemisinic aldehyde by DBR2, and then to dihydroartemisinic acid by ALDH1. Artemisinin is generated by the spontaneous oxidation of dihydroartemisinic acid in planta, and can be produced by chemical conversion of artemisinic acid in vitro. Enzymes depicted in red improve the efficiency of different oxidation steps in yeast (; ). See text for details.DOI: http://dx.doi.org/10.7554/eLife.13664.003
